Glycerol degradation via glycerol kinase pathway in Bacillus cereus (strain Q1)

Class: Polyol metabolism

Sub-pathway: sn-glycerol 3-phosphate from glycerol
Step 1 of 1: Glycerol kinase, gene glpK (BCQ_1104), UniProt B9IT52, EC 2.7.1.30
  glycerol + ATP = sn-glycerol 3-phosphate + ADP + H(+) [RHEA:21644]
  Regulation: Activated by phosphorylation and inhibited by fructose 1,6-bisphosphate (FBP).
  Function: Key enzyme in the regulation of glycerol uptake and metabolism. Catalyzes the phosphorylation of glycerol to yield sn-glycerol 3-phosphate.
  Evidence for the pathway: by sequence model
